EC 2.4.1.129: peptidoglycan glycosyltransferase (BRENDA) (part 2 of 4)
Reaction: [GlcNAc-(1->4)-Mur2Ac(oyl-L-Ala-gamma-D-Glu-L-Lys-D-Ala-D-Ala)]n-diphosphoundecaprenol + GlcNAc-(1->4)-Mur2Ac(oyl-L-Ala-gamma-D-Glu-L-Lys-D-Ala-D-Ala)-diphosphoundecaprenol = [GlcNAc-(1->4)-Mur2Ac(oyl-L-Ala-gamma-D-Glu-L-Lys-D-Ala-D-Ala)]n+1-diphosphoundecaprenol + undecaprenyl diphosphate

Inhibitors (-):
- hydrophobic substituents on isatin derivatives enhance their inhibition against bacterial peptidoglycan glycosyltransferase activity. 20 amphiphilic compounds are systematically designed and the relationship between molecular hydrophobicity and the antibacterial activity by targeting at PGT is demonstrated, inhibitor synthesis, antimicrobial activity and MIC values, and structure-activity relationships, overview. Docking study and molecular modeling using the structure of Escherichia coli PBP1b, PBP ID 3VMA, as template. Diffusion to the PGT target is hindered by the inefficiency to pass through the periplasmic region of the Gram-negative bacteria; Escherichia coli [Wang 2020]
- inhibitory effect of high detergent concentration on the enzyme activity. 25% Dimethylsulfoxide (DMSO) abrogates this detergent effect; Escherichia coli [Egan 2016]
- molecular docking and modelling study using the structure of MGT, PDB ID 3HZS. NMR and mass spectrometric analysis of enzyme-inhibitor binding. IC50 Inhibitory curves for MGT against moenomycin complex and vancomycin, overview; PGT enzymes can be inhibited directly by compounds binding to the enzyme and indirectly by compounds binding to the lipid II substrate. Development of glycosyltransferase enzymatic activity and binding assays using the natural products moenomycin and vancomycin as model inhibitors. Design of a library of disaccharide compounds based on the minimum moenomycin fragment with peptidoglycan glycosyltransferase inhibitory activity and based on a more drug-like and synthetically versatile disaccharide building block. A subset of these disaccharide compounds bind and inhibit the glycosyltransferase enzyme. Inhibitor-enzyme binding structure analysis by 1H NMR spectral data and using crystal structure PDB ID 3HZS. MIC values with strain ATCC 29213; Staphylococcus aureus [Mesleh 2016]
- molecular docking and modelling study using the structure of PBP1b, PDB ID 3VMA. NMR and mass spectrometric analysis of enzyme-inhibitor binding; PGT enzymes can be inhibited directly by compounds binding to the enzyme and indirectly by compounds binding to the lipid II substrate. Development of glycosyltransferase enzymatic activity and binding assays using the natural products moenomycin and vancomycin as model inhibitors. Design of a library of disaccharide compounds based on the minimum moenomycin fragment with peptidoglycan glycosyltransferase inhibitory activity and based on a more drug-like and synthetically versatile disaccharide building block. A subset of these disaccharide compounds bind and inhibit the glycosyltransferase enzyme. Inhibitor-enzyme binding structure analysis by 1H NMR spectral data and using crystal structure PDB ID 3VMA. MIC values with strain imp mutant BAS849; Escherichia coli [Mesleh 2016]
- several analogues of the enzyme's lipid II substrate are synthesized previously and found to inhibit the enzyme activity in vitro and cause bacterial growth defect, overview; Staphylococcus aureus [Bury 2015]
- synthesis of diverse isatin derivatives, MIC values for activity against Gram-positive Bacillus subtilis and Staphylococcus aureus, most compounds are poorly active, overview; Bacillus subtilis, Staphylococcus aureus [Wang 2014]
- (2R)-2-[[(2S)-2-([[(2R,3R,4R,5S,6R)-5-[[(2S,3R,4R,5S,6R)-3-acetamido-4,5-dihydroxy-6-(hydroxymethyl)oxan-2-yl]oxy]-4-[(1S)-1-carboxyethoxy]-2-[[(hexadecyloxy)(hydroxy)phosphoryl]oxy]-6-(hydroxymethyl)oxan-3-yl]carbamoyl]amino)propanoyl]amino]pentanedioic acid; Staphylococcus aureus [Bury 2015]
- (2R)-2-[[(2S)-2-[[(2S)-2-[[(2R,3R,4R,5S,6R)-3-acetamido-2-([[(2R)-2-carboxy-2-(hexadecyloxy)ethoxy](hydroxy)phosphoryl]oxy)-5-hydroxy-6-(hydroxymethyl)oxan-4-yl]oxy]propanoyl]amino]propanoyl]amino]pentanedioic acid; Staphylococcus aureus [Bury 2015]
- (2R)-2-[[(2S)-2-[[(2S)-2-[[(2R,3R,4R,5S,6R)-3-acetamido-2-[[(hexadecyloxy)(hydroxy)phosphoryl]oxy]-5-hydroxy-6-(hydroxymethyl)oxan-4-yl]oxy]propanoyl]amino]propanoyl]amino]pentanedioic acid; Staphylococcus aureus [Bury 2015]
- (2R)-2-[[(2S)-2-[[(2S)-2-[[(2R,3S,4R,5R,6R)-3-[[(2S,3R,4R,5S,6R)-3-acetamido-4,5-dihydroxy-6-(hydroxymethyl)oxan-2-yl]oxy]-5-(2-carboxyethyl)-6-([[(2R)-2-carboxy-2-(pentadecyloxy)ethoxy](hydroxy)phosphoryl]oxy)-2-(hydroxymethyl)oxan-4-yl]oxy]propanoyl]amino]propanoyl]amino]pentanedioic acid; Staphylococcus aureus [Bury 2015]
- (2R,3'R)-3-(3-O-(2-acetamido-2-deoxy-beta-D-glucopyranosyl)propylphosphinato)-2-(3',7'-dimethyloctyloxy)propanoic acid (0.1 mM, 25% inhibition, 0.2 mM, 37% inhibition); Escherichia coli [Garneau 2004]
- (2R,3'R)-3-[3-O-(2-acetamido-2-deoxy-beta-D-glucopyranosyl)propylphosphinato]-2-(3',7'-dimethyloctyloxy)propanoic acid (0.1 mM., 25% inhibition, 0.2 mM, 61% inhibition); Escherichia coli [Garneau 2004]
- (3E,7E,14E)-4,9,9,15,19-pentamethyl-12-methylideneicosa-3,7,14,18-tetraen-1-yl (2R)-3-[[[[(2R,3R,4S,5S,6S)-6-carbamoyl-3-[[(2S,3R,4R,5S,6R)-4,5-dihydroxy-6-(hydroxymethyl)-3-([[3-(trifluoromethyl)phenyl]carbonyl]amino)tetrahydro-2H-pyran-2-yl]oxy]-5-hydroxy-4-([[4-(trifluoromethoxy)-3-(trifluoromethyl)phenyl]carbamoyl]amino)tetrahydro-2H-pyran-2-yl]oxy](hydroxy)phosphoryl]oxy]-2-hydroxypropanoate; Aquifex aeolicus, Enterococcus faecalis, Escherichia coli, Helicobacter pylori, Staphylococcus aureus [Terrak 2008a]
- (3Z)-5-(4-bromophenyl)-3-[(5-nitrofuran-2-yl)methylidene]furan-2(3H)-one; Aquifex aeolicus, Enterococcus faecalis, Escherichia coli, Helicobacter pylori, Staphylococcus aureus [Terrak 2008a]
- (4Z)-2,5-diphenyl-4-[2-(1,3-thiazol-2-yl)hydrazinylidene]-2,4-dihydro-3H-pyrazol-3-one; Aquifex aeolicus, Enterococcus faecalis, Escherichia coli, Helicobacter pylori, Staphylococcus aureus [Terrak 2008a]
- (E)-2-(1-(2-isobutoxyphenyl)-2-oxoindolin-3-ylidene)hydrazine-1-carboximidamide; Escherichia coli [Wang 2020]
- (E)-2-(1-(4-(3-hydroxypropyl)phenyl)-2-oxoindolin-3-ylidene)hydrazine-1-carboximidamide; Escherichia coli [Wang 2020]
- (E)-2-(1-(4-(ethoxymethyl)phenyl)-2-oxoindolin-3-ylidene)hydrazine-1-carboximidamide; Escherichia coli [Wang 2020]
- (E)-2-(1-(4-(hydroxymethyl)phenyl)-2-oxoindolin-3-ylidene)hydrazine-1-carboximidamide; Escherichia coli [Wang 2020]
- (E)-2-(1-(4-(methoxymethoxy)phenyl)-2-oxoindolin-3-ylidene)hydrazine-1-carboximidamide; Escherichia coli [Wang 2020]
- (E)-2-(1-(4-(methoxymethyl)phenyl)-2-oxoindolin-3-ylidene)hydrazine-1-carboximidamide; Escherichia coli [Wang 2020]
- (E)-2-(1-(4-(sec-butyl)phenyl)-2-oxoindolin-3-ylidene)hydrazine-1-carboximidamide; Escherichia coli [Wang 2020]
- (E)-2-(1-(4-(tert-butoxymethyl)phenyl)-2-oxoindolin-3-ylidene)hydrazine-1-carboximidamide; Escherichia coli [Wang 2020]
- (E)-2-(1-(4-butylphenyl)-2-oxoindolin-3-ylidene)hydrazine-1-carboximidamide (binding structure, modeling); Escherichia coli [Wang 2020]
- (E)-2-(1-(4-ethoxyphenyl)-2-oxoindolin-3-ylidene)hydrazine-1-carboximidamide; Escherichia coli [Wang 2020]
- (E)-2-(1-(4-ethylphenyl)-2-oxoindolin-3-ylidene)hydrazine-1-carboximidamide; Escherichia coli [Wang 2020]
- (E)-2-(1-(4-hexylphenyl)-2-oxoindolin-3-ylidene)hydrazine-1-carboximidamide; Escherichia coli [Wang 2020]
- (E)-2-(1-(4-hydroxyphenyl)-2-oxoindolin-3-ylidene)hydrazine-1-carboximidamide; Escherichia coli [Wang 2020]
- (E)-2-(1-(4-octylphenyl)-2-oxoindolin-3-ylidene)hydrazine-1-carboximidamide; Escherichia coli [Wang 2020]
- (E)-2-(1-(naphthalen-1-yl)-2-oxoindolin-3-ylidene)hydrazine-1-carboximidamide; Escherichia coli [Wang 2020]
- (E)-2-(1-(naphthalen-2-yl)-2-oxoindolin-3-ylidene)hydrazine-1-carboximidamide; Escherichia coli [Wang 2020]
- (E)-2-(3-(2-carbamimidoylhydrazineylidene)-2-oxoindolin-1-yl)-N-(3-(trifluoromethyl)phenyl)acetamide; Escherichia coli [Wang 2020]
- (E)-2-(3-(2-carbamimidoylhydrazineylidene)-2-oxoindolin-1-yl)-N-(3-ethylphenyl)acetamide; Escherichia coli [Wang 2020]
- (E)-2-(3-(2-carbamimidoylhydrazineylidene)-2-oxoindolin-1-yl)-N-(naphthalen-2-yl)acetamide; Escherichia coli [Wang 2020]
- (E)-2-(3-(2-carbamimidoylhydrazineylidene)-5-methyl-2-oxoindolin-1-yl)-N-(3-nitrophenyl)acetamide; Escherichia coli [Wang 2020]
- (R)-3-((2-acetamido-2-deoxy-beta-D-glucopyranosyl-(1-4)-alpha-D-glucopyranosyl)methylphosphinato)-2-octyloxypropanoic acid (0.1 mM, 17% inhibition); Escherichia coli [Garneau 2004]
- (R)-3-[3-O-(2-acetamido-2-deoxy-beta-D-glucopyranosyl-(1-4)-2-acetamido-2-deoxy-beta-D-glucopyranosyl)propylphosphinato]-2-octyloxypropanoic acid (0.1 mM, 10% inhibition); Escherichia coli [Garneau 2004]
- (Z)-2-(2-acetamido-2-deoxy-alpha-D-glucopyranosyl)oxymethyl-3-tetradecylbutenedioic acid dilithium salt (0.1 mM, 28% inhibition); Escherichia coli [Garneau 2004]
- (Z)-2-farnesyl-3-methylbutenedioic acid dilithium salt (weak inhibition); Escherichia coli [Garneau 2004]
- (Z)-2-geranyl-3-methylbutenedioic acid dilithium salt (0.1 mM, 12% inhibition); Escherichia coli [Garneau 2004]
- (Z)-2-nerolyl-3-methylbutenedioic acid dilithium salt (0.1 mM, 17% inhibition); Escherichia coli [Garneau 2004]
- 2-(3-(2-carbamimidoylhydrazono)-2-oxoindolin-1-yl)-N-(3-nitrophenyl)acetamide (an isatin derivative, active against Gram-positive Bacillus subtilis and Staphylococcus aureus); Bacillus subtilis, Staphylococcus aureus [Wang 2014]
- 2-(3-(2-carbamimidoylhydrazono)-2-oxoindolin-1-yl)-N-(m-tolyl)acetamide (an isatin derivative, active against Gram-positive Bacillus subtilis and Staphylococcus aureus with MIC values of 0.024 and 0.048 mg/ml, respectively); Bacillus subtilis, Staphylococcus aureus [Wang 2014]
- 2-acetamido-3-O-[(1S)-1-carboxyethyl]-1-O-[[(2R)-2-carboxy-2-(hexadecyloxy)ethoxy](hydroxy)phosphoryl]-2-deoxy-alpha-D-glucopyranose; Staphylococcus aureus [Bury 2015]
- 2-acetamido-4-O-(2-acetamido-2-deoxy-beta-D-glucopyranosyl)-3-O-[(1S)-1-carboxyethyl]-2-deoxy-1-O-[(hexadecyloxy)(hydroxy)phosphoryl]-alpha-D-glucopyranose; Staphylococcus aureus [Bury 2015]
- 4-[(1E)-2-(5,5,8,8-tetramethyl-5,6,7,8-tetrahydronaphthalen-2-yl)prop-1-en-1-yl]benzoic acid; Aquifex aeolicus, Enterococcus faecalis, Escherichia coli, Helicobacter pylori, Staphylococcus aureus [Terrak 2008a]
- 4-[3-amino-3-([1,1'-biphenyl]-4-yl)propanamido]-1,5-anhydro-2,4-dideoxy-3-O-[2-deoxy-2-({[3-(trifluoromethyl)phenyl]carbamoyl}amino)-beta-D-glucopyranosyl]-2-({[3-(trifluoromethyl)phenyl]carbamoyl}amino)-D-galactitol; Escherichia coli, Staphylococcus aureus [Mesleh 2016]
- 4-O-(2-acetamido-2-deoxy-beta-D-glucopyranosyl)-2-(carboxyamino)-3-O-[(1S)-1-carboxyethyl]-1-O-[[(2R)-2-carboxy-2-(pentadecyloxy)ethoxy](hydroxy)phosphoryl]-2-deoxy-alpha-D-glucopyranose; Staphylococcus aureus [Bury 2015]
- AC326-alpha; Aquifex aeolicus, Bacillus subtilis, Caulobacter vibrioides, Cereibacter sphaeroides, Escherichia coli, Mycobacterium tuberculosis, Staphylococcus aureus [Lovering 2008a]
- ACL19098; Escherichia coli, Staphylococcus aureus [Mesleh 2016]
- ACL19109; Escherichia coli, Staphylococcus aureus [Mesleh 2016]
- ACL19110; Escherichia coli, Staphylococcus aureus [Mesleh 2016]
- ACL19243; Escherichia coli, Staphylococcus aureus [Mesleh 2016]
- ACL19273; Aquifex aeolicus, Bacillus subtilis, Caulobacter vibrioides, Cereibacter sphaeroides, Escherichia coli, Mycobacterium tuberculosis, Staphylococcus aureus [Lovering 2008a, Mesleh 2016]
- ACL19336; Escherichia coli, Staphylococcus aureus [Mesleh 2016]
- Ca2+; Escherichia coli [Nakagawa 1984]
- chaetomellic acid A dilithium salt (weak inhibition); Escherichia coli [Garneau 2004]
- chlorobiphenyl desleucyl vancomycin; Aquifex aeolicus, Enterococcus faecalis, Escherichia coli, Helicobacter pylori, Staphylococcus aureus [Terrak 2008a]
- chlorobiphenyl disaccharide; Aquifex aeolicus, Enterococcus faecalis, Escherichia coli, Helicobacter pylori, Staphylococcus aureus [Terrak 2008a]
- chlorobiphenyl vancomycin; Aquifex aeolicus, Enterococcus faecalis, Escherichia coli, Helicobacter pylori, Staphylococcus aureus [Terrak 2008a]
- Co2+; Escherichia coli [Nakagawa 1984]
- Dimethylsulfoxide (in the presence of 0.05% N-lauroylsarcosine); Escherichia coli [Nakagawa 1984]
- EDTA (in the absence of detergents, stimulates in the presence of high concentrations of methanol and detergents); Escherichia coli [Nakagawa 1984]
- EDTA (the enzyme is almost inactive in presence of EDTA); Staphylococcus aureus [Terrak 2006]
- enramycin; Escherichia coli [Nakagawa 1984]
- Fe2+; Escherichia coli [Nakagawa 1984]
- Garneau-5; Aquifex aeolicus, Bacillus subtilis, Caulobacter vibrioides, Cereibacter sphaeroides, Escherichia coli, Mycobacterium tuberculosis, Staphylococcus aureus [Lovering 2008a]
- HTS6; Aquifex aeolicus, Bacillus subtilis, Caulobacter vibrioides, Cereibacter sphaeroides, Escherichia coli, Mycobacterium tuberculosis, Staphylococcus aureus [Lovering 2008a]
- HTS7; Aquifex aeolicus, Bacillus subtilis, Caulobacter vibrioides, Cereibacter sphaeroides, Escherichia coli, Mycobacterium tuberculosis, Staphylococcus aureus [Lovering 2008a]
- HTS8; Aquifex aeolicus, Bacillus subtilis, Caulobacter vibrioides, Cereibacter sphaeroides, Escherichia coli, Mycobacterium tuberculosis, Staphylococcus aureus [Lovering 2008a]
- isatin; Escherichia coli [Wang 2020]
- macarbomycin; Escherichia coli [Ishino 1981, Nakagawa 1984]
- macarbomycin (strong); Staphylococcus aureus [Park 1984]
- macarbomycin (weak); Micrococcus luteus [Park 1984]
- mersacidin (a lantibiotic); Escherichia coli, Staphylococcus aureus [Mesleh 2016]
- Mn2+; Escherichia coli [Nakagawa 1984]
- Moenomycin; Escherichia coli, Staphylococcus aureus, Streptococcus pneumoniae [Ishino 1981, Park 1984, Nakagawa 1984, Park 1985, Van Heijenoort 2001, Chandrakala 2004, Lovering 2008b, Sung 2009]
- Moenomycin (75 nM, 50% inhibition); Staphylococcus aureus [Terrak 2006]
- Moenomycin (coupled transglycosylasetranspeptidase); Escherichia coli [Ramachandran 2006]
- Moenomycin (moenomycin A inhibits the transglycosylation step by binding to the donor site of the glycosyltransferase); Staphylococcus aureus [Bury 2015]
- Moenomycin (no inhibition); Micrococcus luteus [Park 1984]
- Moenomycin (re-docking of the inhibitor); Bacillus subtilis, Staphylococcus aureus [Wang 2014]
- moenomycin A; Aquifex aeolicus, Enterococcus faecalis, Escherichia coli, Helicobacter pylori, Staphylococcus aureus, Bacillus subtilis, Caulobacter vibrioides, Cereibacter sphaeroides, Mycobacterium tuberculosis [Terrak 2008a, Lovering 2008a]
- moenomycin A (active site inhibitor); Aquifex aeolicus [Yuan 2008]
- moenomycin A (binding structure, PDB 3HZS); Staphylococcus aureus [Dahmane 2018]
- moenomycin A (moenomycins are phosphoglycolipid antibiotics that directly bind to PGT enzymes. Moenomycins are produced by certain Streptomyces species as a complex of related compounds in which moenomycin A is the major form); Escherichia coli, Staphylococcus aureus [Mesleh 2016]
- moenomycin A (natural product inhibitor); Escherichia coli [Wang 2020]
- moenomycin disaccharide; Aquifex aeolicus, Enterococcus faecalis, Escherichia coli, Helicobacter pylori, Staphylococcus aureus [Terrak 2008a]
- moenomycin trisaccharide; Aquifex aeolicus, Enterococcus faecalis, Escherichia coli, Helicobacter pylori, Staphylococcus aureus [Terrak 2008a]
- neryl-moenomycin A (active site inhibitor); Aquifex aeolicus [Yuan 2008]
- Ni2+; Escherichia coli [Nakagawa 1984]
- nisin; Escherichia coli [Ramachandran 2006]
- penicillin; Listeria monocytogenes [Zawadzka-Skomial 2006]
- penicillin (coupled transglycosylasetranspeptidase); Escherichia coli [Ramachandran 2006]
- Ristocetin; Escherichia coli [Chandrakala 2004]
- Sodium 1,2-cyclohexanediamine-N,N,N',N'-tetraacetic acid (in the absence of detergents, stimulates in the presence of high concentrations of methanol and detergents); Escherichia coli [Nakagawa 1984]
- sodium deoxycholate (in the presence of methanol, inhibits at 0.5%); Escherichia coli [Nakagawa 1984]
- Triton X-100 (inhibits at 0.1%); Escherichia coli [Nakagawa 1984]
- Triton X-100 (up to 0.6%); Streptococcus pneumoniae [Park 1985]
- TS30153; Aquifex aeolicus, Bacillus subtilis, Caulobacter vibrioides, Cereibacter sphaeroides, Escherichia coli, Mycobacterium tuberculosis, Staphylococcus aureus [Lovering 2008a, Mesleh 2016]
- tunicamycin; Escherichia coli [Ramachandran 2006]
- Vancomycin; Priestia megaterium, Escherichia coli, Streptococcus pneumoniae, Aquifex aeolicus, Enterococcus faecalis, Helicobacter pylori, Staphylococcus aureus [Taku 1982, Nakagawa 1984, Park 1985, Chandrakala 2004, Terrak 2008a, Wang 2020]
- Vancomycin (a glycopeptide); Escherichia coli, Staphylococcus aureus [Mesleh 2016]
- Zn2+; Escherichia coli [Nakagawa 1984]

IC50:
- 0.000006 mM for moenomycin A; Escherichia coli, Aquifex aeolicus [Terrak 2008a]
- 0.000006 mM for moenomycin A (recombinant wild-type enzyme, pH and temperature not specified in the publication); Staphylococcus aureus [Dahmane 2018]
- 0.0000076 mM for moenomycin A (pH 8.0, 20°C); Staphylococcus aureus [Mesleh 2016]
- 0.000016 mM for moenomycin trisaccharide; Escherichia coli, Aquifex aeolicus [Terrak 2008a]
- 0.000033 mM for moenomycin disaccharide; Escherichia coli, Aquifex aeolicus [Terrak 2008a]
- 0.000075 mM for moenomycin A (recombinant enzyme mutant Y181W, pH and temperature not specified in the publication); Staphylococcus aureus [Dahmane 2018]
- 0.00038 mM for Vancomycin; Escherichia coli, Aquifex aeolicus [Terrak 2008a]
- 0.00054 mM for Vancomycin (pH 7.5, 25°C); Escherichia coli [Mesleh 2016]
- 0.000685 mM for Vancomycin (pH 8.0, 20°C); Staphylococcus aureus [Mesleh 2016]
- 0.00101 mM for Vancomycin (pH and temperature not specified in the publication, recombinant enzyme); Escherichia coli [Wang 2020]
- 0.0015 mM for chlorobiphenyl vancomycin; Escherichia coli, Aquifex aeolicus [Terrak 2008a]
- 0.0037 mM for (4Z)-2,5-diphenyl-4-[2-(1,3-thiazol-2-yl)hydrazinylidene]-2,4-dihydro-3H-pyrazol-3-one; Helicobacter pylori [Terrak 2008a]
- 0.00388 mM for chlorobiphenyl desleucyl vancomycin; Escherichia coli, Aquifex aeolicus [Terrak 2008a]
- 0.0062 mM for ACL19098 (pH 7.5, 25°C); Escherichia coli [Mesleh 2016]
- 0.0062 mM for ACL19098 (pH 7.5, 25°C, PBP1b); Escherichia coli [Mesleh 2016]
- 0.0073 mM for ACL19098 (pH 7.5, 25°C, MGT); Staphylococcus aureus [Mesleh 2016]
- 0.0073 mM for ACL19098 (pH 8.0, 20°C); Staphylococcus aureus [Mesleh 2016]
- 0.0093 mM for 4-[(1E)-2-(5,5,8,8-tetramethyl-5,6,7,8-tetrahydronaphthalen-2-yl)prop-1-en-1-yl]benzoic acid; Helicobacter pylori [Terrak 2008a]
- 0.0098 mM for (3E,7E,14E)-4,9,9,15,19-pentamethyl-12-methylideneicosa-3,7,14,18-tetraen-1-yl (2R)-3-[[[[(2R,3R,4S,5S,6S)-6-carbamoyl-3-[[(2S,3R,4R,5S,6R)-4,5-dihydroxy-6-(hydroxymethyl)-3-([[3-(trifluoromethyl)phenyl]carbonyl]amino)tetrahydro-2H-pyran-2-yl]oxy]-5-hydroxy-4-([[4-(trifluoromethoxy)-3-(trifluoromethyl)phenyl]carbamoyl]amino)tetrahydro-2H-pyran-2-yl]oxy](hydroxy)phosphoryl]oxy]-2-hydroxypropanoate; Escherichia coli [Terrak 2008a]
- 0.0124 mM for (E)-2-(1-(4-octylphenyl)-2-oxoindolin-3-ylidene)hydrazine-1-carboximidamide (pH and temperature not specified in the publication, recombinant enzyme); Escherichia coli [Wang 2020]
- 0.019 mM for moenomycin A (pH 7.5, 25°C); Escherichia coli [Mesleh 2016]
- 0.034 mM for (3Z)-5-(4-bromophenyl)-3-[(5-nitrofuran-2-yl)methylidene]furan-2(3H)-one; Helicobacter pylori [Terrak 2008a]
- 0.0346 mM for ACL19109 (pH 7.5, 25°C); Escherichia coli [Mesleh 2016]
- 0.0346 mM for ACL19109 (pH 7.5, 25°C, PBP1b); Escherichia coli [Mesleh 2016]
- 0.0362 mM for ACL19336 (pH 7.5, 25°C); Escherichia coli [Mesleh 2016]
- 0.0362 mM for ACL19336 (pH 7.5, 25°C, PBP1b); Escherichia coli [Mesleh 2016]
- 0.0365 mM for ACL19110 (pH 7.5, 25°C); Escherichia coli [Mesleh 2016]
- 0.0365 mM for ACL19110 (pH 7.5, 25°C, PBP1b); Escherichia coli [Mesleh 2016]
- 0.0382 mM for ACL19109 (pH 7.5, 25°C, MGT); Staphylococcus aureus [Mesleh 2016]
- 0.0382 mM for ACL19109 (pH 8.0, 20°C); Staphylococcus aureus [Mesleh 2016]
- 0.04 mM for ACL19273 (pH 7.5, 25°C); Escherichia coli [Mesleh 2016]
- 0.04 mM for ACL19273 (pH 7.5, 25°C, PBP1b); Escherichia coli [Mesleh 2016]
- 0.0497 mM for 4-[3-amino-3-([1,1'-biphenyl]-4-yl)propanamido]-1,5-anhydro-2,4-dideoxy-3-O-[2-deoxy-2-({[3-(trifluoromethyl)phenyl]carbamoyl}amino)-beta-D-glucopyranosyl]-2-({[3-(trifluoromethyl)phenyl]carbamoyl}amino)-D-galactitol (pH 7.5, 25°C, PBP1b); Escherichia coli [Mesleh 2016]
- 0.0497 mM for ACL19243 (pH 7.5, 25°C); Escherichia coli [Mesleh 2016]
- 0.05 mM for ACL19273 (pH 7.5, 25°C, MGT); Staphylococcus aureus [Mesleh 2016]
- 0.05 mM for ACL19273 (pH 8.0, 20°C); Staphylococcus aureus [Mesleh 2016]
- 0.0732 mM for 4-[3-amino-3-([1,1'-biphenyl]-4-yl)propanamido]-1,5-anhydro-2,4-dideoxy-3-O-[2-deoxy-2-({[3-(trifluoromethyl)phenyl]carbamoyl}amino)-beta-D-glucopyranosyl]-2-({[3-(trifluoromethyl)phenyl]carbamoyl}amino)-D-galactitol (pH 7.5, 25°C, MGT); Staphylococcus aureus [Mesleh 2016]
- 0.0732 mM for ACL19243 (pH 8.0, 20°C); Staphylococcus aureus [Mesleh 2016]
- 0.075 mM for ACL19336 (pH 7.5, 25°C, MGT); Staphylococcus aureus [Mesleh 2016]
- 0.075 mM for ACL19336 (pH 8.0, 20°C); Staphylococcus aureus [Mesleh 2016]
- 0.0828 mM for (E)-2-(1-(4-butylphenyl)-2-oxoindolin-3-ylidene)hydrazine-1-carboximidamide (pH and temperature not specified in the publication, recombinant enzyme); Escherichia coli [Wang 2020]
- 0.0905 mM for ACL19110 (pH 7.5, 25°C, MGT); Staphylococcus aureus [Mesleh 2016]
- 0.0905 mM for ACL19110 (pH 8.0, 20°C); Staphylococcus aureus [Mesleh 2016]
- 0.125 mM for (E)-2-(1-(4-ethylphenyl)-2-oxoindolin-3-ylidene)hydrazine-1-carboximidamide (pH and temperature not specified in the publication, recombinant enzyme); Escherichia coli [Wang 2020]
- 0.203 mM for (E)-2-(1-(4-ethoxyphenyl)-2-oxoindolin-3-ylidene)hydrazine-1-carboximidamide (pH and temperature not specified in the publication, recombinant enzyme); Escherichia coli [Wang 2020]
- 2.156 mM for (E)-2-(1-(4-(methoxymethyl)phenyl)-2-oxoindolin-3-ylidene)hydrazine-1-carboximidamide (pH and temperature not specified in the publication, recombinant enzyme); Escherichia coli [Wang 2020]

KM:
- turnover-numbers of truncated variants; Escherichia coli [Barrett 2004]
- 0.0004 mM for [GlcNAc-(1-4)-Mur2Ac(oyl-L-Ala-gamma-D-Glu-(L)-meso-diaminopimelic acid-(L)-D-Ala-D-Ala)]n-diphosphoundecaprenol (mutant enzyme E290Q); Escherichia coli [Terrak 2008b]
- 0.0011 mM for [GlcNAc-(1-4)-Mur2Ac(oyl-L-Ala-gamma-D-Glu-(L)-meso-diaminopimelic acid-(L)-D-Ala-D-Ala)]n-diphosphoundecaprenol (mutant enzyme R372A); Escherichia coli [Terrak 2008b]
- 0.0012 mM for [GlcNAc-(1-4)-Mur2Ac(oyl-L-Ala-gamma-D-Glu-(L)-meso-diaminopimelic acid-(L)-D-Ala-D-Ala)]n-diphosphoundecaprenol (mutant enzyme K287A); Escherichia coli [Terrak 2008b]
- 0.0012 mM for [GlcNAc-(1-4)-Mur2Ac(oyl-L-Ala-gamma-D-Glu-(L)-meso-diaminopimelic acid-(L)-D-Ala-D-Ala)]n-diphosphoundecaprenol (mutant enzyme N312A); Escherichia coli [Terrak 2008b]
- 0.0012 mM for [GlcNAc-(1-4)-Mur2Ac(oyl-L-Ala-gamma-D-Glu-(L)-meso-diaminopimelic acid-(L)-D-Ala-D-Ala)]n-diphosphoundecaprenol (mutant enzyme S266A); Escherichia coli [Terrak 2008b]
- 0.0016 mM for [GlcNAc-(1-4)-Mur2Ac(oyl-L-Ala-gamma-D-Glu-(L)-meso-diaminopimelic acid-(L)-D-Ala-D-Ala)]n-diphosphoundecaprenol (mutant enzyme G242A); Escherichia coli [Terrak 2008b]
- 0.00168 mM for [GlcNAc-(1-4)-Mur2Ac(oyl-L-Ala-gamma-D-Glu-(L)-meso-diaminopimelic acid-(L)-D-Ala-D-Ala)]n-diphosphoundecaprenol (mutant enzyme D234N); Escherichia coli [Terrak 2008b]
- 0.0018 mM for [GlcNAc-(1-4)-Mur2Ac(oyl-L-Ala-gamma-D-Glu-(L)-meso-diaminopimelic acid-(L)-D-Ala-D-Ala)]n-diphosphoundecaprenol (mutant enzyme H240Q); Escherichia coli [Terrak 2008b]
- 0.0018 mM for [GlcNAc-(1-4)-Mur2Ac(oyl-L-Ala-gamma-D-Glu-(L)-meso-diaminopimelic acid-(L)-D-Ala-D-Ala)]n-diphosphoundecaprenol (wild type enzyme PBP1b); Escherichia coli [Terrak 2008b]
- 0.002 mM for GlcNAc-(1->4)-Mur2Ac(oyl-L-Ala-gamma-D-Glu-L-Lys-D-Ala-D-Ala)-diphosphoundecaprenol (lipid II, pH 7.5, 25°C); Escherichia coli [Mesleh 2016]
- 0.002 mM for GlcNAc-(1->4)-Mur2Ac(oyl-L-Ala-gamma-D-Glu-L-Lys-D-Ala-D-Ala)-diphosphoundecaprenol (lipid II, pH 8.0, 20°C); Staphylococcus aureus [Mesleh 2016]
- 0.002 mM for undecaprenyl-diphosphoryl-MurNAc-(L-Ala-gamma-D-Glu-meso-(diaminopimelic acid)-D-Ala-D-Ala)-GlcNAc (pH 7.5, 10 mM Mn2+); Staphylococcus aureus [Terrak 2006]
- 0.0028 mM for undecaprenyl-diphosphoryl-MurNAc-(L-Ala-gamma-D-Glu-meso-(diaminopimelic acid)-D-Ala-D-Ala)-GlcNAc (pH 6.0, 10 mM Mn2+); Staphylococcus aureus [Terrak 2006]
- 0.0076 mM for undecaprenyl-diphosphoryl-MurNAc-(L-Ala-gamma-D-Glu-meso-(diaminopimelic acid)-D-Ala-D-Ala)-GlcNAc (pH 7.5, 50 mM Mg2+); Staphylococcus aureus [Terrak 2006]
- 0.008 mM for undecaprenyl-diphosphoryl-MurNAc-(L-Ala-gamma-D-Glu-meso-(diaminopimelic acid)-D-Ala-D-Ala)-GlcNAc (pH 7.5, 10 mM Mg2+); Staphylococcus aureus [Terrak 2006]
- 0.0183 mM for [GlcNAc-(1-4)-Mur2Ac(oyl-L-Ala-gamma-D-Glu-L-Lys-D-Ala-D-Ala)]n-diphosphoundecaprenol (purified wild type enzyme); Escherichia coli [Sung 2009]

kcat:
- turnover-numbers of truncated variants; Escherichia coli [Barrett 2004]
- 0.0063 s-1 for undecaprenyl-diphosphoryl-MurNAc-(L-Ala-gamma-D-Glu-meso-(diaminopimelic acid)-D-Ala-D-Ala)-GlcNAc (pH 6.0, 10 mM Mn2+); Staphylococcus aureus [Terrak 2006]
- 0.0076 s-1 for undecaprenyl-diphosphoryl-MurNAc-(L-Ala-gamma-D-Glu-meso-(diaminopimelic acid)-D-Ala-D-Ala)-GlcNAc (pH 7.5, 50 mM Mg2+); Staphylococcus aureus [Terrak 2006]
- 0.008 s-1 for undecaprenyl-diphosphoryl-MurNAc-(L-Ala-gamma-D-Glu-meso-(diaminopimelic acid)-D-Ala-D-Ala)-GlcNAc (pH 7.5, 10 mM Mg2+); Staphylococcus aureus [Terrak 2006]
- 0.013 s-1 for undecaprenyl-diphosphoryl-MurNAc-(L-Ala-gamma-D-Glu-meso-(diaminopimelic acid)-D-Ala-D-Ala)-GlcNAc (pH 7.5, 10 mM Mn2+); Staphylococcus aureus [Terrak 2006]
- 1.44 s-1 for [GlcNAc-(1-4)-Mur2Ac(oyl-L-Ala-gamma-D-Glu-(L)-meso-diaminopimelic acid-(L)-D-Ala-D-Ala)]n-diphosphoundecaprenol (mutant enzyme E290Q); Escherichia coli [Terrak 2008b]
- 11 s-1 for [GlcNAc-(1-4)-Mur2Ac(oyl-L-Ala-gamma-D-Glu-(L)-meso-diaminopimelic acid-(L)-D-Ala-D-Ala)]n-diphosphoundecaprenol (mutant enzyme N312A); Escherichia coli [Terrak 2008b]
- 13.4 s-1 for [GlcNAc-(1-4)-Mur2Ac(oyl-L-Ala-gamma-D-Glu-(L)-meso-diaminopimelic acid-(L)-D-Ala-D-Ala)]n-diphosphoundecaprenol (mutant enzyme R372A); Escherichia coli [Terrak 2008b]
- 2.9 s-1 for [GlcNAc-(1-4)-Mur2Ac(oyl-L-Ala-gamma-D-Glu-(L)-meso-diaminopimelic acid-(L)-D-Ala-D-Ala)]n-diphosphoundecaprenol (mutant enzyme G242A); Escherichia coli [Terrak 2008b]
- 3.14 s-1 for [GlcNAc-(1-4)-Mur2Ac(oyl-L-Ala-gamma-D-Glu-L-Lys-D-Ala-D-Ala)]n-diphosphoundecaprenol (purified wild type enzyme); Escherichia coli [Sung 2009]
- 44 s-1 for [GlcNAc-(1-4)-Mur2Ac(oyl-L-Ala-gamma-D-Glu-(L)-meso-diaminopimelic acid-(L)-D-Ala-D-Ala)]n-diphosphoundecaprenol (mutant enzyme K287A); Escherichia coli [Terrak 2008b]
- 5.2 s-1 for [GlcNAc-(1-4)-Mur2Ac(oyl-L-Ala-gamma-D-Glu-(L)-meso-diaminopimelic acid-(L)-D-Ala-D-Ala)]n-diphosphoundecaprenol (mutant enzyme H240Q); Escherichia coli [Terrak 2008b]
- 7.6 s-1 for [GlcNAc-(1-4)-Mur2Ac(oyl-L-Ala-gamma-D-Glu-(L)-meso-diaminopimelic acid-(L)-D-Ala-D-Ala)]n-diphosphoundecaprenol (mutant enzyme S266A); Escherichia coli [Terrak 2008b]
- 70 s-1 for [GlcNAc-(1-4)-Mur2Ac(oyl-L-Ala-gamma-D-Glu-(L)-meso-diaminopimelic acid-(L)-D-Ala-D-Ala)]n-diphosphoundecaprenol (wild type enzyme PBP1b); Escherichia coli [Terrak 2008b]
- 9.4 s-1 for [GlcNAc-(1-4)-Mur2Ac(oyl-L-Ala-gamma-D-Glu-(L)-meso-diaminopimelic acid-(L)-D-Ala-D-Ala)]n-diphosphoundecaprenol (mutant enzyme D234N); Escherichia coli [Terrak 2008b]

References:
[Taku 1982] Taku, A.; Stuckey, M.; Fan, D.P. Purification of the peptidoglycan transglycosylase of Bacillus megaterium (1982), J. Biol. Chem., 257, 5018-5022.
[Ishino 1981] Ishino, F.; Matsuhashi, M. Peptidoglycan synthetic enzyme activities of highly purified penicillin-binding protein 3 in Escherichia coli: a septum-forming reaction sequence (1981), Biochem. Biophys. Res. Commun., 101, 905-911.
[Park 1984] Park, W.; Matsuhashi, M. Staphylococcus aureus and Micrococcus luteus peptidoglycan transglycosylases that are not penicillin-binding proteins (1984), J. Bacteriol., 157, 538-544.
[Nakagawa 1984] Nakagawa, J.; Tamaki, S.; Tomioka, S.; Matsuhashi, M. Functional biosynthesis of cell wall peptidoglycan by polymorphic bifunctional polypeptides. Penicillin-binding protein 1Bs of Escherichia coli with activities of transglycosylase and transpeptidase (1984), J. Biol. Chem., 259, 13937-13946.
[Park 1985] Park, W.; Seto, H.; Hakenbeck, R.; Matsuhashi, M. Major peptidoglycan transglycosylase activity in Streptococcus pneumoniae that is not a penicillin-binding protein (1985), FEMS Microbiol. Lett., 27, 45-48.
[Van Heijenoort 2001] Van Heijenoort, J. Formation of the glycan chains in the synthesis of bacterial peptidoglycan (2001), Glycobiology, 11, 25R-36R.
[Chandrakala 2004] Chandrakala, B.; Shandil, R.K.; Mehra, U.; Ravishankar, S.; Kaur, P.; Usha, V.; Joe, B.; deSousa, S.M. High-throughput screen for inhibitors of transglycosylase and/or transpeptidase activities of Escherichia coli penicillin binding protein 1b (2004), Antimicrob. Agents Chemother., 48, 30-40.
[Barrett 2004] Barrett, D.S.; Chen, L.; Litterman, N.K.; Walker, S. Expression and characterization of the isolated glycosyltransferase module of Escherichia coli PBP1b (2004), Biochemistry, 43, 12375-12381.
[Garneau 2004] Garneau, S.; Qiao, L.; Chen, L.; Walker, S.; Vederas, J.C. Synthesis of mono- and disaccharide analogs of moenomycin and lipid II for inhibition of transglycosylase activity of penicillin-binding protein 1b (2004), Bioorg. Med. Chem., 12, 6473-6494.
[Ramachandran 2006] Ramachandran, V.; Chandrakala, B.; Kumar, V.P.; Usha, V.; Solapure, S.M.; de Sousa, S.M. Screen for inhibitors of the coupled transglycosylase-transpeptidase of peptidoglycan biosynthesis in Escherichia coli (2006), Antimicrob. Agents Chemother., 50, 1425-1432.
[Zawadzka-Skomial 2006] Zawadzka-Skomial, J.; Markiewicz, Z.; Nguyen-Disteche, M.; Devreese, B.; Frere, J.M.; Terrak, M. Characterization of the bifunctional glycosyltransferase/acyltransferase penicillin-binding protein 4 of Listeria monocytogenes (2006), J. Bacteriol., 188, 1875-1881.
[Terrak 2006] Terrak, M.; Nguyen-Disteche, M. Kinetic characterization of the monofunctional glycosyltransferase from Staphylococcus aureus (2006), J. Bacteriol., 188, 2528-2532.
[Yuan 2008] Yuan, Y.; Fuse, S.; Ostash, B.; Sliz, P.; Kahne, D.; Walker, S. Structural analysis of the contacts anchoring moenomycin to peptidoglycan glycosyltransferases and implications for antibiotic design (2008), ACS Chem. Biol., 3, 429-436.
[Terrak 2008a] Terrak, M. Peptidoglycan glycosyltransferase inhibition: New perspectives for an old target (2008), Anti-Infect. Agents Med. Chem., 7, 180-192.
[Lovering 2008a] Lovering, A.L.; Gretes, M.; Strynadka, N.C. Structural details of the glycosyltransferase step of peptidoglycan assembly (2008), Curr. Opin. Struct. Biol., 18, 534-543.
[Terrak 2008b] Terrak, M.; Sauvage, E.; Derouaux, A.; Dehareng, D.; Bouhss, A.; Breukink, E.; Jeanjean, S.; Nguyen-Disteche, M. Importance of the conserved residues in the peptidoglycan glycosyltransferase module of the class A penicillin-binding protein 1b of Escherichia coli (2008), J. Biol. Chem., 283, 28464-28470.
[Lovering 2008b] Lovering, A.L.; De Castro, L.; Strynadka, N.C. Identification of dynamic structural motifs involved in peptidoglycan glycosyltransfer (2008), J. Mol. Biol., 383, 167-177.
[Sung 2009] Sung, M.T.; Lai, Y.T.; Huang, C.Y.; Chou, L.Y.; Shih, H.W.; Cheng, W.C.; Wong, C.H.; Ma, C. Crystal structure of the membrane-bound bifunctional transglycosylase PBP1b from Escherichia coli (2009), Proc. Natl. Acad. Sci. USA, 106, 8824-8829.
[Bury 2015] Bury, D.; Dahmane, I.; Derouaux, A.; Dumbre, S.; Herdewijn, P.; Matagne, A.; Breukink, E.; Mueller-Seitz, E.; Petz, M.; Terrak, M. Positive cooperativity between acceptor and donor sites of the peptidoglycan glycosyltransferase (2015), Biochem. Pharmacol., 93, 141-150.
[Wang 2014] Wang, Y.; Chan, F.Y.; Sun, N.; Lui, H.K.; So, P.K.; Yan, S.C.; Chan, K.F.; Chiou, J.; Chen, S.; Abagyan, R.; Leung, Y.C.; Wong, K.Y. Structure-based design, synthesis, and biological evaluation of isatin derivatives as potential glycosyltransferase inhibitors (2014), Chem. Biol. Drug Des., 84, 685-696.
[Mesleh 2016] Mesleh, M.F.; Rajaratnam, P.; Conrad, M.; Chandrasekaran, V.; Liu, C.M.; Pandya, B.A.; Hwang, Y.S.; Rye, P.T.; Muldoon, C.; Becker, B.; Zuegg, J.; Meutermans, W.; Moy, T.I. Targeting bacterial cell wall peptidoglycan synthesis by inhibition of glycosyltransferase activity (2016), Chem. Biol. Drug Des., 87, 190-199.
[Dahmane 2018] Dahmane, I.; Montagner, C.; Matagne, A.; Dumbre, S.; Herdewijn, P.; Terrak, M. Peptidoglycan glycosyltransferase-ligand binding assay based on tryptophan fluorescence quenching (2018), Biochimie, 152, 1-5 .
[Wang 2020] Wang, Y.; Cheong, W.L.; Liang, Z.; So, L.Y.; Chan, K.F.; So, P.K.; Chen, Y.W.; Wong, W.L.; Wong, K.Y. Hydrophobic substituents on isatin derivatives enhance their inhibition against bacterial peptidoglycan glycosyltransferase activity (2020), Bioorg. Chem., 97, 103710 .
[Egan 2016] Egan, A.J.; Vollmer, W. Continuous fluorescence assay for peptidoglycan glycosyltransferases (2016), Methods Mol. Biol., 1440, 171-184 .